eicosanoyl-CoA + oxidized [electron-transfer flavoprotein] + H(+) = (2E)-eicosenoyl-CoA + reduced [electron-transfer flavoprotein]
Rhea reaction RHEA:47236

Participants:
- eicosanoyl-CoA [icosanoyl-CoA(4−)]: CHEBI:57380; formula C41H70N7O17P3S, charge -4; SMILES CCCCCCCCCCCCCCCCCCCC(=O)SCCNC(=O)CCNC(=O)[C@H](O)C(C)(C)COP(=O)([O-])OP(=O)([O-])OC[C@H]1O[C@@H](n2cnc3c(N)ncnc32)[C@H](O)[C@@H]1OP(=O)([O-])[O-]
- oxidized [electron-transfer flavoprotein]: GENERIC:10685; reactive part FAD (CHEBI:57692)
- H(+) [hydron]: CHEBI:15378; formula H, charge 1; SMILES [H+]
- (2E)-eicosenoyl-CoA [trans-2-icosenoyl-CoA(4−)]: CHEBI:74691; formula C41H68N7O17P3S, charge -4; SMILES CCCCCCCCCCCCCCCCC/C=C/C(=O)SCCNC(=O)CCNC(=O)[C@H](O)C(C)(C)COP(=O)([O-])OP(=O)([O-])OC[C@H]1O[C@@H](n2cnc3c(N)ncnc32)[C@H](O)[C@@H]1OP(=O)([O-])[O-]
- reduced [electron-transfer flavoprotein]: GENERIC:10686; reactive part FADH2 (CHEBI:58307)
Reaction SMILES (left to right): CCCCCCCCCCCCCCCCCCCC(=O)SCCNC(=O)CCNC(=O)[C@H](O)C(C)(C)COP(=O)([O-])OP(=O)([O-])OC[C@H]1O[C@@H](N2C=NC3=C2N=CN=C3N)[C@H](O)[C@@H]1OP(=O)([O-])[O-].CC1=CC2=C(C=C1C)N(C[C@H](O)[C@H](O)[C@H](O)COP(=O)([O-])OP(=O)([O-])OC[C@H]1O[C@@H](N3C=NC4=C3N=CN=C4N)[C@H](O)[C@@H]1O)C1=NC(=O)[N-]C(=O)C1=N2.[H+]>>CCCCCCCCCCCCCCCCC/C=C/C(=O)SCCNC(=O)CCNC(=O)[C@H](O)C(C)(C)COP(=O)([O-])OP(=O)([O-])OC[C@H]1O[C@@H](N2C=NC3=C2N=CN=C3N)[C@H](O)[C@@H]1OP(=O)([O-])[O-].CC1=CC2=C(C=C1C)N(C[C@H](O)[C@H](O)[C@H](O)COP(=O)([O-])OP(=O)([O-])OC[C@H]1O[C@@H](N3C=NC4=C3N=CN=C4N)[C@H](O)[C@@H]1O)C1=C(N2)C(=O)NC(=O)N1
Status: approved, chemically balanced.
Gene Ontology function: GO:0004466 long-chain fatty acyl-CoA dehydrogenase activity
Specific form of: a long-chain 2,3-saturated fatty acyl-CoA + oxidized [electron-transfer flavoprotein] + H(+) = a long-chain (2E)-enoyl-CoA + reduced [electron-transfer flavoprotein] (RHEA:17721)

Enzymes curated in Swiss-Prot (13 proteins, 6 organisms):
- Homo sapiens (Human): ACADL, Long-chain specific acyl-CoA dehydrogenase, mitochondrial (P28330; physiological direction left-to-right; experimental; PMID:21237683); ACADVL, Very long-chain acyl-CoA dehydrogenase, mitochondrial (P49748; physiological direction left-to-right; experimental; PMID:21237683); ACAD9, Complex I assembly factor ACAD9, mitochondrial (Q9H845; physiological direction left-to-right; experimental; PMID:16020546, PMID:21237683, PMID:24158852)
- Rattus norvegicus (Rat): Acad9, Complex I assembly factor ACAD9, mitochondrial (B1WC61; physiological direction left-to-right; by similarity); Acadl, Long-chain specific acyl-CoA dehydrogenase, mitochondrial (P15650; physiological direction left-to-right; by similarity); Acadvl, Very long-chain specific acyl-CoA dehydrogenase, mitochondrial (P45953; physiological direction left-to-right; experimental; PMID:1730632)
- Bos taurus (Bovine): ACADVL, Very long-chain specific acyl-CoA dehydrogenase, mitochondrial (P48818; physiological direction left-to-right; by similarity)
- Macaca fascicularis (Crab-eating macaque) (Cynomolgus monkey): ACADL, Long-chain specific acyl-CoA dehydrogenase, mitochondrial (Q60HI0; physiological direction left-to-right; by similarity); ACADVL, Very long-chain specific acyl-CoA dehydrogenase, mitochondrial (Q8HXY7; physiological direction left-to-right; by similarity)
- Mus musculus (Mouse): Acadvl, Very long-chain specific acyl-CoA dehydrogenase, mitochondrial (P50544; physiological direction left-to-right; by similarity); Acadl, Long-chain specific acyl-CoA dehydrogenase, mitochondrial (P51174; physiological direction left-to-right; by similarity); Acad9, Complex I assembly factor ACAD9, mitochondrial (Q8JZN5; physiological direction left-to-right; by similarity)
- Sus scrofa (Pig): ACADL, Long-chain specific acyl-CoA dehydrogenase, mitochondrial (P79274; physiological direction left-to-right; by similarity)

Literature: PMID:17374501, PMID:21237683
